MNXR167508: reaction in the MetaNetX namespace

Reaction: 1,2-di-(9Z-octadecenoyl)-sn-glycero-3-phosphocholine + 1-O-hexadecylglycerol = (9Z-octadecenoyl)-sn-glycero-3-phosphocholine + 1-O-hexadecyl-3-(9Z)-octadecenoylglycerol
Not balanced or not checked.
Compounds:
- 1,2-di-(9Z-octadecenoyl)-sn-glycero-3-phosphocholine (MNXM1364449; chebi:74669), C44H84NO8P, charge 0, SMILES CCCCCCCC/C=C\CCCCCCCC(=O)OC[C@H](COP(=O)([O-])OCC[N+](C)(C)C)OC(=O)CCCCCCC/C=C\CCCCCCCC
- 1-O-hexadecylglycerol (MNXM734211; chebi:76061), C19H40O3, charge 0, SMILES CCCCCCCCCCCCCCCCOCC(O)CO
- (9Z-octadecenoyl)-sn-glycero-3-phosphocholine (MNXM145537; chebi:76083), C8H18NO6P*2, charge 0, SMILES [*]OC[C@H](COP(=O)([O-])OCC[N+](C)(C)C)O[*]
- 1-O-hexadecyl-3-(9Z)-octadecenoylglycerol (MNXM146849; chebi:76062), C37H72O4, charge 0, SMILES CCCCCCCC/C=C\CCCCCCCC(=O)OCC(O)COCCCCCCCCCCCCCCCC

The same reaction in each source database:
- Rhea 38711: 1-O-hexadecylglycerol + 1,2-di-(9Z-octadecenoyl)-sn-glycero-3-phosphocholine = 1-O-hexadecyl-3-(9Z)-octadecenoylglycerol + (9Z-octadecenoyl)-sn-glycero-3-phosphocholine
